hsa-let-7d-5p
Homo sapiens, DIANA-TarBase

Experimentally supported targets (606):
LTAP1, LRIG3, MAML1, CADM1, TNFRSF11A, PPP1R12A, TP53, DHCR7, CYP20A1, SLC7A1, HERC1, PRDM2, VEZT, KLHL36, MYBBP1A, MMD, SPTBN1, GLG1, SNX33, USP42, NHSL2, FNDC3A, DENND5B, PIEZO1, DAP3,
FOXN2, RGL2, FADS3, MAGI2, CORO1C, FUS, EGLN3, KLHL5, OAS1, FARP2, ADPRH, CSNK1G2, DPF2, TOPORS, MGAT1, MAN2B1, ARHGAP31, CERS2, MED13L, STARD7, TUSC2, ABCB10, TP53INP1, STMP1, GPATCH8,
KDM5B, FBXO17, ZFP36L1, CRYBG3, SPHK1, PITHD1, SLC75A1, HIP1, GPHN, ELP1, FIGN, PPP4C, IGDCC4, SDHAF2, BCAR1, ATP13A3, ACP1, ERP29, FIZ1, MRPS7, DNAH7, RIMKLA, SYMPK, VEPH1, IGF2BP1,
GPR161, RALGAPA2, DDB1, TAB2, ZNF281, MAML3, SLC30A7, PAPOLA, WDR48, ELK4, JAK1, SH2B3, PLAGL2, ZBTB24, ALG3, POMGNT2, XIAP, ZCCHC2, ZNF142, GPR4, DPP7, ARHGEF1, CHTF8, EIF4E2, TEAD4,
XKR7, ZBTB37, MLXIP, SNRNP200, RUNX1, FAF2, VAMP2, CCT3, NUP98, MARS2, GPR63, ACTR1A, ITPR3, WNK1, SMARCC1, PPP1R18, NUCKS1, GOLT1B, IP6K1, RARA, NDST2, GAD2, ZFYVE1, TNFSF9, SMAD3,
TLR4, FLNC, RNF213, CDC27, DENND11, SPRYD3, CSNK2A1, FBXO22, DNAJB11, HECTD1, NIN, JUNB, TP53BP1, CRY2, SRF, TRIM27, RBFOX2, IL15, HIC1, SMG5, ITPRID2, DDX6, SLC41A2, MEX3C, UBE4B,
PARVA, SLK, HCFC1, HYAL2, ZNF24, CCNJ, FBN1, NR2F2, IFI44L, NUAK1, SDF2, IGF1R, TBCK, BIRC6, CEP290, AEN, MRPL51, NBEAL2, MARS1, YOD1, MTUS2, PUF60, PPP2CB, ZNF521, BACH1,
BIRC3, ARHGEF17, USP38, SLC16A3, COPS6, ADGRG1, TENT2, SIPA1, DOT1L, GALK1, SCARA3, NUP153, CHD3, YIF1A, KCTD10, AHR, RPRD1A, TLE5, DST, PISD, ACSS2, TNRC6A, DUSP7, ZNF292, MDM2,
FHOD1, PKN3, ANKRD46, PBRM1, NRAS, RNF111, PPP1R15B, ARID1B, AXL, TMEM147, NEMP1, SAMD9L, OSTF1, ELOVL5, CEP41, ULK2, PLCG1, ZNF446, CLDN1, NOL4L, HNRNPUL2, ZBTB5, MGLL, PHF19, E2F4,
CTHRC1, TMEM132B, CAPN1, UBE2O, TPP2, RAB14, CTR9, STK36, MAP3K2, WDTC1, MAP2K4, NPEPPS, NOD1, BACC1, H2AX, ZNF410, INSR, CERS4, RFTN1, NECTIN2, IRS2, ARID3A, SLC35D2, TCERG1, NHLRC3,
MAP1B, WDR55, MDM4, NR4A1, RARS1, SLC19A2, TOPBP1, TTC17, ELAVL1, FER, DUSP22, GTF2E1, KHSRP, FOXP1, KLF10, ZFHX2, TRIB3, PLXNA2, PCNX1, LIMD2, RHOBTB3, ZNF768, BAHD1, UBE2R2, RB1CC1,
EIF4G2, CLTA, INF2, TRIP13, CLDN12, CAND1, ITSN2, ATP6V1F, RBM27, GSR, STK40, TSC22D3, JPT1, USP10, CD37, NUP160, FBN2, KLHDC3, THOC2, NAP1L1, AP3M1, RBPJ, AKR1A1, ACVR1B, FBXL7,
STT3B, TGFB1I1, AP3B1, REV3L, SPCS3, HIF1AN, USP24, SH3TC1, MRPS18B, FYN, BLCAP, MRPS35, MBD6, LDB2, PPM1G, DDX28, ELF2, CPSF1, DHX9, MVP, ALOX5, WDR77, RHOB, PNRC1, RUFY3,
CBX5, XPR1, SBF2, SMPD4, FAM222B, MACF1, ASCC2, MFNG, SMG1, WEE1, NDC1, ACADVL, CCNY, ITGAV, DYNC1H1, ESPL1, ETS1, GGA3, RNF19A, MELTF, OBSL1, H6PD, CISH, ZNF644, RNF20,
HOMER2, RIMOC1, TLE4, AGAP3, ATF7IP, CSNK1E, SLC2A3, SKIL, JMJD1C, PPP2CA, PLK2, VCL, EIF4EBP1, KDM3B, KCTD12, RAB3GAP2, TBC1D9B, DIAPH1, FUCA1, ZFR, MOGS, MYCBP2, CD80, CCDC71L, CELF1,
VPS54, SLC15A3, EDEM3, NFIC, NLK, BRAF, CCND1, LIN52, PGAP6, HUWE1, STIM1, ASXL1, SLC8B1, FCHO2, PSME4, KLF9, HMGA2, PAGR1, ADIPOR1, ERCC6, DMWD, ARF4, ABCC10, PEX1, YWHAG,
SLC5A6, NIPA1, GATM, BLNK, STX3, TNC, SOCS7, RGS17, MNT, NUMB, NFIA, CACUL1, CXCL5, RBMS1, ZEB1, PCGF3, FADD, BPTF, ZNF432, TRIM3, KDELR2, ICOSLG, GARS1, TRAK1, SNX19,
PREX1, SRRM2, RNF145, CBFA2T2, PPP1R16B, GNG5, LRRC47, HOOK1, ERO1A, SCYL1, PPP1R15A, LEPROT, SERTAD2, UGCG, TPD52, TGFBR2, SF3B5, NEDD8, H2BC3, CASP8AP2, PLEKHA8, GMPPA, RDX, TOB2, CTPS2,
GSPT1, CASP4, ZFYVE26, DUSP2, WIPI1, MCL1, CPD, MAP3K1, MARK3, PATL1, MGRN1, TMED5, GDAP2, CHST1, MIB1, ARHGAP28, FNIP2, TGM1, MAP7D1, PDS5A, VWF, GLS, SLC19A1, HELZ2, RANBP2,
SH2D3C, ARRDC3, GPR137, AP5M1, RNFT1, PRKDC, MIEF1, FAR1, BBS2, PARG, SLC20A1, PDPR, RPN1, MIDEAS, PCNX3, SFSWAP, TULP4, EDN1, ATP8B3, DICER1, TMEM41A, LRRC8A, COL1A1, COPB1, ITM2C,
SMAD2, POM121C, EPN2, FBXO7, LIMD1, PPARD, TMC5, GINS4, TGFBR3, LAMP2, NNT, MAP3K21, COIL, ARL2BP, YIPF3, SLC4A5, KMT2D, MBTPS1, SRGN, COX8A, NRP1, ARHGEF28, SPHK2, PTPN6, NUP58,
FOXC2, AP3S2, CDV3, LDB1, SLC43A3, PLA1A, ZNF587, RAB10, NCOR2, ZSWIM6, ST6GAL1, TIE1, B4GALT6, FKBP1A, RHOG, RAD9A, CFL2, ZNF589, RALB, WDR81, SNRK, LRBA, FGFR1, POFUT3, MSN,
PBX3, BLTP2, IMP4, RIN3, THRAP3, BRWD1, SLC16A11, TARBP2, CDC42SE1, CBLL1, XRCC6, TJP1, CSNK2A2, MEX3D, XPO7, MFSD8, PXT1, NUP205, OXSR1, ATXN2L, ARID5B, DBF4, EHMT1, DVL3, CDCA7L,
MYO5A, DLGAP4, SIGMAR1, SLCO5A1, EXTL3, NAA30, RPAP1, ZNF451, FYCO1, TRIM32, TSPAN14, IGFBP4, CYRIB, ZNF516, SLC44A2, MAPK6, RIC1, KPNA5, SF3B2, PLXND1, DEPDC1, PRDM5, TWIST2, GNG12, ZNF792,
CELSR3, NFAT5, COL18A1, ZFP36, SRD5A1, TAF5L
